One subsystem of iCHOv1_DG44, a genome-scale metabolic model of Cricetulus griseus: 1 reaction.
The model file names no subsystems; reactions are grouped by the subsystem or pathway that their identifiers have in BiGG, VMH, KEGG or MetaCyc, so a group may be only a fragment of its pathway.

reaction | equation | compartment | EC | gene rule | PMID
Serine-pyruvate aminotransferase | Pyruvate + L-Serine → L-Alanine + Hydroxypyruvate | cytosol | 2.6.1.51 | - | -

Subsystem: Alanine, aspartate and glutamate metabolism